3-hydroxy-4-methyl-anthranilate biosynthesis II

Organisms with evidence: Homo sapiens, Saccharomyces cerevisiae, Streptomyces anulatus, Cupriavidus metallidurans CH34, Mus musculus, Streptosporangium sibiricum
Source: MetaCyc
The source copy stores no step order; order and directions below are inferred from shared metabolites.

Identifier: PWY-7765
Synonyms: 3-hydroxy-4-methyl-anthranilate biosynthesis II,3-hydroxy-4-methyl-anthranilic acid biosynthesis II
Pathway class: 3-hydroxy-4-methyl-anthranilate biosynthesis
Expected taxonomic range: Bacteria

Reaction steps:
1. L-tryptophan + oxygen => N-Formyl-L-kynurenine (EC 1.13.11.11, 1.13.11.52; RXN-8665)
   enzyme: L-tryptophan 2,3-dioxygenase [Homo sapiens], encoded by IDO1 (P14902); cofactors: heme b
   enzyme: tryptophan 2,3-dioxygenase [Homo sapiens], encoded by TDO2 (P48775); cofactors: heme b
   enzyme: tryptophan 2,3-dioxygenase [Saccharomyces cerevisiae], encoded by BNA2 (YJR078W)
   enzyme: tryptophan 2,3-dioxygenase [Streptomyces anulatus], encoded by acmG (D6R243)
   enzyme: tryptophan 2,3-dioxygenase [Cupriavidus metallidurans], encoded by kynA; located in cytosol
2. N-Formyl-L-kynurenine + H2O => L-kynurenine + formate + H+ (EC 3.5.1.9; ARYLFORMAMIDASE-RXN)
   enzyme: kynurenine formamidase, gene not recorded (protein kynurenine formamidase I); inhibited by dithionite, sulfite, Ag+, arsenate, fluoride, Zn2+, Cu2+, Hg2+
   enzyme: kynurenine formamidase [Mus musculus], encoded by Afmid (Q8K4H1)
   enzyme: kynurenine formamidase, gene not recorded (protein kynurenine formamidase II); inhibited by sulfite, Cu2+, Zn2+, Hg2+, Ag+, fluoride, dithionite, arsenate
   enzyme: kynurenine formamidase [Streptomyces anulatus], encoded by acmF (D6R242)
   enzyme: arylformamidase [Saccharomyces cerevisiae], encoded by BNA3 (YJL060W)
   enzyme: kynurenine formamidase, gene not recorded; inhibited by EDTA
   enzyme: arylformamidase [Cupriavidus metallidurans], encoded by kynB; located in cytosol
3. L-kynurenine + oxygen + NADPH + H+ => 3-hydroxy-L-kynurenine + H2O + NADP+ (EC 1.14.13.9; KYNURENINE-3-MONOOXYGENASE-RXN)
   enzyme: kynurenine 3-monooxygenase [Streptosporangium sibiricum], encoded by sibC (C0LTL7)
   enzyme: kynurenine 3-monooxygenase [Saccharomyces cerevisiae], encoded by BNA4 (YBL098W); located in mitochondrial outer membrane
   enzyme: kynurenine 3-monooxygenase [Homo sapiens], encoded by KMO (O15229); cofactors: FAD; inhibited by (3-nitrobenzoyl)alanine, chloride, pyridoxal 5'-phosphate (noncompetitive); located in mitochondrial outer membrane
4. S-adenosyl-L-methionine + 3-hydroxy-L-kynurenine => S-adenosyl-L-homocysteine + 3-hydroxy-4-methyl-L-kynurenine + H+ (EC 2.1.1.M26; RXN-17499)
   enzyme: 3-hydroxy-L-kynurenine methyltransferase [Streptosporangium sibiricum], encoded by sibL (C0LTM6)
5. 3-hydroxy-4-methyl-L-kynurenine + H2O => 3-hydroxy-4-methylanthranilate + L-alanine + H+ (EC 3.7.1.3; RXN-17500)
   enzyme: 3-hydroxy-4-methyl-L-kynurenine hydrolase [Streptosporangium sibiricum], encoded by sibQ (C0LTN1); cofactors: pyridoxal 5'-phosphate

Genes (14): IDO1, TDO2, BNA2, acmG, kynA, Afmid, acmF, BNA3, kynB, sibC, BNA4, KMO, sibL, sibQ
